Salb-GEM: beta-Alanine metabolism
Organism: Streptomyces albus J1074
2 reactions and 3 genes.
The model file names no subsystems; reactions are grouped by the subsystem or pathway that their identifiers have in BiGG, VMH, KEGG or MetaCyc, so a group may be only a fragment of its pathway.

reaction | equation | compartment | EC | gene rule | PMID
APATr: beta-alanine aminotransferase;beta-alanine transaminase | L-Alanine + Malonate semialdehyde <-> beta-Alanine + Pyruvate | cytoplasm | 2.6.1.18 | XNR_1187 | -
3HPCOAHYD: 3-hydroxyisobutyryl-CoA hydrolase | Coenzyme A + 3-Hydroxypropanoate <-> 3-Hydroxypropanoyl coenzymeA + H2O | cytoplasm | 3.1.2.4 | XNR_0152 or XNR_0335 | -